One subsystem of iCHOv1_DG44, a genome-scale metabolic model of Cricetulus griseus: 2 reactions and 2 genes.
The model file names no subsystems; reactions are grouped by the subsystem or pathway that their identifiers have in BiGG, VMH, KEGG or MetaCyc, so a group may be only a fragment of its pathway.

1. Mesaconate--CoA ligase (GDP-forming)
   Coenzyme A + GTP + Mesaconate;(E)-2-Methyl-2-butenedioic acid ⇌ GDP + Mesaconyl-CoA + Phosphate  (mitochondria)
   Genes: Suclg2 and Suclg1

2. Itaconate--CoA ligase (GDP-forming), mitochondrial, EC 6.2.1.4
   Coenzyme A + GTP + Itaconate ⇌ GDP + Itaconyl CoA + Phosphate  (mitochondria)
   Genes: Suclg1 and Suclg2

Genes: Suclg2, Suclg1

Subsystem: C5-Branched dibasic acid metabolism